1-octadecanoyl-sn-glycero-3-phosphocholine + acetyl-CoA = 1-octadecanoyl-2-acetyl-sn-glycero-3-phosphocholine + CoA
Rhea reaction RHEA:37707

Left side:
- 1-octadecanoyl-sn-glycero-3-phosphocholine [1-stearoyl-sn-glycero-3-phosphocholine]: CHEBI:73858; formula C26H54NO7P, charge 0; SMILES CCCCCCCCCCCCCCCCCC(=O)OC[C@@H](O)COP(=O)([O-])OCC[N+](C)(C)C
- acetyl-CoA [acetyl-CoA(4−)]: CHEBI:57288; formula C23H34N7O17P3S, charge -4; SMILES CC(=O)SCCNC(=O)CCNC(=O)[C@H](O)C(C)(C)COP(=O)([O-])OP(=O)([O-])OC[C@H]1O[C@@H](n2cnc3c(N)ncnc32)[C@H](O)[C@@H]1OP(=O)([O-])[O-]
Right side:
- 1-octadecanoyl-2-acetyl-sn-glycero-3-phosphocholine [1-stearoyl-2-acetyl-sn-glycero-3-phosphocholine]: CHEBI:75220; formula C28H56NO8P, charge 0; SMILES CCCCCCCCCCCCCCCCCC(=O)OC[C@H](COP(=O)([O-])OCC[N+](C)(C)C)OC(C)=O
- CoA [coenzyme A(4−)]: CHEBI:57287; formula C21H32N7O16P3S, charge -4; SMILES CC(C)(COP(=O)([O-])OP(=O)([O-])OC[C@H]1O[C@@H](n2cnc3c(N)ncnc32)[C@H](O)[C@@H]1OP(=O)([O-])[O-])[C@@H](O)C(=O)NCCC(=O)NCCS
Reaction SMILES (left to right): CCCCCCCCCCCCCCCCCC(=O)OC[C@@H](O)COP(=O)([O-])OCC[N+](C)(C)C.CC(=O)SCCNC(=O)CCNC(=O)[C@H](O)C(C)(C)COP(=O)([O-])OP(=O)([O-])OC[C@H]1O[C@@H](N2C=NC3=C2N=CN=C3N)[C@H](O)[C@@H]1OP(=O)([O-])[O-]>>CCCCCCCCCCCCCCCCCC(=O)OC[C@H](COP(=O)([O-])OCC[N+](C)(C)C)OC(C)=O.CC(C)(COP(=O)([O-])OP(=O)([O-])OC[C@H]1O[C@@H](N2C=NC3=C2N=CN=C3N)[C@H](O)[C@@H]1OP(=O)([O-])[O-])[C@@H](O)C(=O)NCCC(=O)NCCS
Status: approved, chemically balanced.
Gene Ontology function: GO:0047184 1-acylglycerophosphocholine O-acyltransferase activity
Specific form of: a 1-acyl-sn-glycero-3-phosphocholine + an acyl-CoA = a 1,2-diacyl-sn-glycero-3-phosphocholine + CoA (RHEA:12937)

Enzymes curated in Swiss-Prot (4 proteins, 4 organisms):
- Mus musculus (Mouse): Lpcat2, Lysophosphatidylcholine acyltransferase 2 (Q8BYI6; physiological direction left-to-right; experimental; PMID:17182612)
- Danio rerio (Zebrafish) (Brachydanio rerio): lpcat2, Lysophosphatidylcholine acyltransferase 2 (Q502J0; physiological direction left-to-right; by similarity)
- Homo sapiens (Human): LPCAT2, Lysophosphatidylcholine acyltransferase 2 (Q7L5N7; physiological direction left-to-right; by similarity)
- Rattus norvegicus (Rat): Lpcat2, Lysophosphatidylcholine acyltransferase 2 (P0C1Q3; physiological direction left-to-right; by similarity)

Literature: PMID:17182612
